Possible Homo sapiens genes, matched automatically to the figure's text: CTLA4, CD86, CD80, ICOS, FOXP3

Caption: The Treg regulatory pathways. (a) The ability of Tregs to induce immune suppression is mediated via (1) inhibitory cytokines; (2) induction of apoptosis by granzyme/perforin pathway; (3) CD39/CD73/adenosine pathway; (4) direct transfer of cAMP via GAP junction; (5) inhibition of DC function by CD80/CD86 and CTLA-4 interaction; and (6) the catabolism of tryptophan via IDO enzyme. (b) Dual function of HIF-1α in regulation of Treg and Th17 cells.
Paper: Regulatory T Cells in HIV Infection: Can Immunotherapy Regulate the Regulator?. Mohammad-Ali Jenabian, et al. Clin Dev Immunol. 2012;2012:908314. PMC3509372, Figure 1
Pathway figure: Treg regulatory pathways
